# VpsR regulon

Organism: Vibrio cholerae MJ-1236
Source: CollecTF

Activated targets (2):
- VCD_001716: site TTTTCATTATTGAGAATA at NC_012668.1:773437-773454, Consensus search, Luciferase reporter assay [PMID:21926235 ], PMID 21926235
- VCD_000383: site TTCTTAATATTGAGAAGG at NC_012667.1:443578-443595, Consensus search, EMSA, Luciferase reporter assay [PMID:21926235 ], PMID 21926235

Regulator gene: Q9KU59
